Pathway: glycine biosynthesis
Organism: Nostoc punctiforme (strain ATCC 29133 / PCC 73102)

Class: Amino-acid biosynthesis

Sub-pathway: glycine from L-serine
Step 1 of 1: Serine hydroxymethyltransferase, gene glyA (Npun_F5156), UniProt B2J2A2, EC 2.1.2.1
  (6R)-5,10-methylene-5,6,7,8-tetrahydrofolate + glycine + H2O = (6S)-5,6,7,8-tetrahydrofolate + L-serine [RHEA:15481]
  Cofactors: pyridoxal 5'-phosphate
  Location: Cytoplasm
  Evidence for the pathway: by sequence model
